RHEA:22680: dCTP deaminase (part 1 of 2)

Enzyme classification: EC 3.5.4.13, dCTP deaminase
Equation: dCTP + H2O + H(+) = dUTP + NH4(+)
Left side:
- dCTP [dCTP(4−)]: CHEBI:61481; formula C9H12N3O13P3, charge -4; SMILES Nc1ccn([C@H]2C[C@H](O)[C@@H](COP(=O)([O-])OP(=O)([O-])OP(=O)([O-])[O-])O2)c(=O)n1
- H2O [water]: CHEBI:15377; formula H2O, charge 0; SMILES O
- H(+) [hydron]: CHEBI:15378; formula H, charge 1; SMILES [H+]
Right side:
- dUTP [dUTP(4−)]: CHEBI:61555; formula C9H11N2O14P3, charge -4; SMILES O=c1ccn([C@H]2C[C@H](O)[C@@H](COP(=O)([O-])OP(=O)([O-])OP(=O)([O-])[O-])O2)c(=O)[nH]1
- NH4(+) [ammonium]: CHEBI:28938; formula H4N, charge 1; SMILES [NH4+]
Reaction SMILES (left to right): NC1=NC(=O)N([C@H]2C[C@H](O)[C@@H](COP(=O)([O-])OP(=O)([O-])OP(=O)([O-])[O-])O2)C=C1.[H]O[H].[H+]>>O=C1C=CN([C@H]2C[C@H](O)[C@@H](COP(=O)([O-])OP(=O)([O-])OP(=O)([O-])[O-])O2)C(=O)N1.[H][N+]([H])([H])[H]
Status: approved, chemically balanced.
Gene Ontology function: GO:0008829 dCTP deaminase activity
Cross-references: EcoCyc DCTP-DEAM-RXN; MetaCyc DCTP-DEAM-RXN; KEGG R02325

Enzymes curated in Swiss-Prot (340 proteins, 340 organisms):
- Escherichia coli (strain K12): dcd, dCTP deaminase (P28248; experimental; PMID:1324907, PMID:15539408, PMID:17651436, PMID:17996716)
- Homo sapiens (Human): CDADC1, dCTP deaminase (Q9BWV3; physiological direction left-to-right; experimental; PMID:40324085, PMID:40504152)
- Acidianus ambivalens (Desulfurolobus ambivalens): dcd, dCTP deaminase (Q02103; by sequence model)
- Acidiphilium cryptum (strain JF-5): dcd, dCTP deaminase (A5FYN3; by sequence model)
- Acidithiobacillus ferrooxidans (strain ATCC 23270 / DSM 14882 / CIP 104768 / NCIMB 8455) (Ferrobacillus ferrooxidans (strain ATCC 23270)): dcd, dCTP deaminase (B7J7X4; by sequence model)
- Acidithiobacillus ferrooxidans (strain ATCC 53993 / BNL-5-31) (Leptospirillum ferrooxidans (ATCC 53993)): dcd, dCTP deaminase (B5EN98; by sequence model)
- Acidobacterium capsulatum (strain ATCC 51196 / DSM 11244 / BCRC 80197 / JCM 7670 / NBRC 15755 / NCIMB 13165 / 161): dcd, dCTP deaminase (C1F6A5; by sequence model)
- Acidovorax ebreus (strain TPSY) (Diaphorobacter sp. (strain TPSY)): dcd, dCTP deaminase (B9MFG4; by sequence model)
- Acidovorax sp. (strain JS42): dcd, dCTP deaminase (A1W538; by sequence model)
- Acinetobacter baumannii (strain AB0057): dcd, dCTP deaminase (B7I774; by sequence model)
- Acinetobacter baumannii (strain AB307-0294): dcd, dCTP deaminase (B7GZ86; by sequence model)
- Acinetobacter baumannii (strain ACICU): dcd, dCTP deaminase (B2HUI0; by sequence model)
- Acinetobacter baumannii (strain ATCC 17978 / DSM 105126 / CIP 53.77 / LMG 1025 / NCDC KC755 / 5377): dcd, dCTP deaminase (A3M2T0; by sequence model)
- Acinetobacter baumannii (strain AYE): dcd, dCTP deaminase (B0V8B3; by sequence model)
- Acinetobacter baumannii (strain SDF): dcd, dCTP deaminase (B0VU22; by sequence model)
- Acinetobacter baylyi (strain ATCC 33305 / BD413 / ADP1): dcd, dCTP deaminase (Q6FE29; by sequence model)
- Actinobacillus pleuropneumoniae serotype 3 (strain JL03): dcd, dCTP deaminase (B0BPB6; by sequence model)
- Actinobacillus pleuropneumoniae serotype 5b (strain L20): dcd, dCTP deaminase (A3N0J5; by sequence model)
- Actinobacillus pleuropneumoniae serotype 7 (strain AP76): dcd, dCTP deaminase (B3H1H2; by sequence model)
- Actinobacillus succinogenes (strain ATCC 55618 / DSM 22257 / CCUG 43843 / 130Z): dcd, dCTP deaminase (A6VMP5; by sequence model)
- Aeromonas hydrophila subsp. hydrophila (strain ATCC 7966 / DSM 30187 / BCRC 13018 / CCUG 14551 / JCM 1027 / KCTC 2358 / NCIMB 9240 / NCTC 8049): dcd, dCTP deaminase (A0KKF9; by sequence model)
- Aeromonas salmonicida (strain A449): dcd, dCTP deaminase (A4SML2; by sequence model)
- Aeropyrum pernix (strain ATCC 700893 / DSM 11879 / JCM 9820 / NBRC 100138 / K1): dcd, dCTP deaminase (Q9YFA8; by sequence model)
- Albidiferax ferrireducens (strain ATCC BAA-621 / DSM 15236 / T118) (Rhodoferax ferrireducens): dcd, dCTP deaminase (Q21TA1; by sequence model)
- Alcanivorax borkumensis (strain ATCC 700651 / DSM 11573 / NCIMB 13689 / SK2): dcd, dCTP deaminase (Q0VP73; by sequence model)
- Alteromonas mediterranea (strain DSM 17117 / CIP 110805 / LMG 28347 / Deep ecotype): dcd, dCTP deaminase (B4RZ25; by sequence model)
- Anaplasma marginale (strain Florida): dcd, dCTP deaminase (B9KHN3; by sequence model)
- Anaplasma marginale (strain St. Maries): dcd, dCTP deaminase (Q5PBP3; by sequence model)
- Anaplasma phagocytophilum (strain HZ): dcd, dCTP deaminase (Q2GLJ4; by sequence model)
- Aromatoleum aromaticum (strain DSM 19018 / LMG 30748 / EbN1) (Azoarcus sp. (strain EbN1)): dcd, dCTP deaminase (Q5P236; by sequence model)
- Azoarcus olearius: dcd, dCTP deaminase (A1KAG0; by sequence model)
- Azotobacter vinelandii (strain DJ / ATCC BAA-1303): dcd, dCTP deaminase (C1DEF6; by sequence model)
- Baumannia cicadellinicola subsp. Homalodisca coagulata: dcd, dCTP deaminase (Q1LT76; by sequence model)
- Bordetella avium (strain 197N): dcd, dCTP deaminase (Q2KYR0; by sequence model)
- Bordetella bronchiseptica (strain ATCC BAA-588 / NCTC 13252 / RB50) (Alcaligenes bronchisepticus): dcd, dCTP deaminase (Q7WP40; by sequence model)
- Bordetella parapertussis (strain 12822 / ATCC BAA-587 / NCTC 13253): dcd, dCTP deaminase (Q7W1D3; by sequence model)
- Bordetella pertussis (strain Tohama I / ATCC BAA-589 / NCTC 13251): dcd, dCTP deaminase (Q7W0F2; by sequence model)
- Bordetella petrii (strain ATCC BAA-461 / DSM 12804 / CCUG 43448 / CIP 107267 / Se-1111R): dcd, dCTP deaminase (A9I7R5; by sequence model)
- Buchnera aphidicola subsp. Acyrthosiphon pisum (strain APS) (Acyrthosiphon pisum symbiotic bacterium): dcd, dCTP deaminase (P57209; by sequence model)
- Buchnera aphidicola subsp. Baizongia pistaciae (strain Bp): dcd, dCTP deaminase (P59464; by sequence model)
- Buchnera aphidicola subsp. Schizaphis graminum (strain Sg): dcd, dCTP deaminase (Q9ZHD8; by sequence model)
- Burkholderia ambifaria (strain ATCC BAA-244 / DSM 16087 / CCUG 44356 / LMG 19182 / AMMD) (Burkholderia cepacia (strain AMMD)): dcd, dCTP deaminase (Q0BCT7; by sequence model)
- Burkholderia ambifaria (strain MC40-6): dcd, dCTP deaminase (B1YUS8; by sequence model)
- Burkholderia cenocepacia (strain ATCC BAA-245 / DSM 16553 / LMG 16656 / NCTC 13227 / J2315 / CF5610) (Burkholderia cepacia (strain J2315)): dcd, dCTP deaminase (B4E8D6; by sequence model)
- Burkholderia cenocepacia (strain HI2424): dcd, dCTP deaminase (A0K9K6; by sequence model)
- Burkholderia lata (strain ATCC 17760 / DSM 23089 / LMG 22485 / NCIMB 9086 / R18194 / 383): dcd, dCTP deaminase (Q39DV8; by sequence model)
- Burkholderia mallei (strain ATCC 23344): dcd, dCTP deaminase (Q62LD5; by sequence model)
- Burkholderia mallei (strain NCTC 10229): dcd, dCTP deaminase (A2SAG2; by sequence model)
- Burkholderia mallei (strain NCTC 10247): dcd, dCTP deaminase (A3MLM0; by sequence model)
- Burkholderia mallei (strain SAVP1): dcd, dCTP deaminase (A1V5V5; by sequence model)
- Burkholderia multivorans (strain ATCC 17616 / 249): dcd, dCTP deaminase (A9AHK2; by sequence model)
- Burkholderia orbicola (strain AU 1054): dcd, dCTP deaminase (Q1BUI0; by sequence model)
- Burkholderia orbicola (strain MC0-3): dcd, dCTP deaminase (B1JWR9; by sequence model)
- Burkholderia pseudomallei (strain 1106a): dcd, dCTP deaminase (A3NSM2; by sequence model)
- Burkholderia pseudomallei (strain 668): dcd, dCTP deaminase (A3N6Y6; by sequence model)
- Burkholderia pseudomallei (strain K96243): dcd, dCTP deaminase (Q63W86; by sequence model)
- Burkholderia thailandensis (strain ATCC 700388 / DSM 13276 / CCUG 48851 / CIP 106301 / E264): dcd, dCTP deaminase (Q2T083; by sequence model)
- Burkholderia vietnamiensis (strain G4 / LMG 22486) (Burkholderia cepacia (strain R1808)): dcd, dCTP deaminase (A4JGW2; by sequence model)
- Caldivirga maquilingensis (strain ATCC 700844 / DSM 13496 / JCM 10307 / IC-167): dcd, dCTP deaminase (A8MC64; by sequence model)
- Campylobacter concisus (strain 13826): dcd, dCTP deaminase (A7ZFS7; by sequence model)
- Campylobacter curvus (strain 525.92): dcd, dCTP deaminase (A7H0H0; by sequence model)
- Campylobacter fetus subsp. fetus (strain 82-40): dcd, dCTP deaminase (A0RR66; by sequence model)
- Campylobacter hominis (strain ATCC BAA-381 / DSM 21671 / CCUG 45161 / LMG 19568 / NCTC 13146 / CH001A): dcd, dCTP deaminase (A7I3J2; by sequence model)
- Campylobacter jejuni (strain RM1221): dcd, dCTP deaminase (Q5HTB5; by sequence model)
- Campylobacter jejuni subsp. doylei (strain ATCC BAA-1458 / RM4099 / 269.97): dcd, dCTP deaminase (A7H291; by sequence model)
- Campylobacter jejuni subsp. jejuni serotype O:2 (strain ATCC 700819 / NCTC 11168): dcd, dCTP deaminase (Q9PN07; by sequence model)
- Campylobacter jejuni subsp. jejuni serotype O:6 (strain 81116 / NCTC 11828): dcd, dCTP deaminase (A8FMZ7; by sequence model)
- Campylobacter lari (strain RM2100 / D67 / ATCC BAA-1060): dcd, dCTP deaminase (B9KDH6; by sequence model)
- Cellvibrio japonicus (strain Ueda107) (Pseudomonas fluorescens subsp. cellulosa): dcd, dCTP deaminase (B3PEB5; by sequence model)
- Chlamydia abortus (strain DSM 27085 / S26/3) (Chlamydophila abortus): dcd, dCTP deaminase (Q5L687; by sequence model)
- Chlamydia caviae (strain ATCC VR-813 / DSM 19441 / 03DC25 / GPIC) (Chlamydophila caviae): dcd, dCTP deaminase (Q823K6; by sequence model)
- Chlamydia felis (strain Fe/C-56) (Chlamydophila felis): dcd, dCTP deaminase (Q254B3; by sequence model)
- Chlamydia muridarum (strain MoPn / Nigg): dcd, dCTP deaminase (Q9PKZ9; by sequence model)
- Chlamydia pneumoniae (Chlamydophila pneumoniae): dcd, dCTP deaminase (Q9Z8F1; by sequence model)
- Chlamydia trachomatis serovar A (strain ATCC VR-571B / DSM 19440 / HAR-13): dcd, dCTP deaminase (Q3KMY3; by sequence model)
- Chlamydia trachomatis serovar D (strain ATCC VR-885 / DSM 19411 / UW-3/Cx): dcd, dCTP deaminase (O84042; by sequence model)
- Chlamydia trachomatis serovar L2 (strain ATCC VR-902B / DSM 19102 / 434/Bu): dcd, dCTP deaminase (B0B9E6; by sequence model)
- Chlamydia trachomatis serovar L2b (strain UCH-1/proctitis): dcd, dCTP deaminase (B0BB25; by sequence model)
- Chloroflexus aggregans (strain MD-66 / DSM 9485): dcd, dCTP deaminase (B8G3E6; by sequence model)
- Chloroflexus aurantiacus (strain ATCC 29364 / DSM 637 / Y-400-fl): dcd, dCTP deaminase (B9LAF7; by sequence model)
- Chloroflexus aurantiacus (strain ATCC 29366 / DSM 635 / J-10-fl): dcd, dCTP deaminase (A9WHV4; by sequence model)
- Chromobacterium violaceum (strain ATCC 12472 / DSM 30191 / JCM 1249 / CCUG 213 / NBRC 12614 / NCIMB 9131 / NCTC 9757 / MK): dcd, dCTP deaminase (Q7NS72; by sequence model)
- Chromohalobacter israelensis (strain ATCC BAA-138 / DSM 3043 / CIP 106854 / NCIMB 13768 / 1H11) (Chromohalobacter salexigens): dcd, dCTP deaminase (Q1QVP3; by sequence model)
- Citrobacter koseri (strain ATCC BAA-895 / CDC 4225-83 / SGSC4696): dcd, dCTP deaminase (A8AEF5; by sequence model)
- Colwellia psychrerythraea (strain 34H / ATCC BAA-681) (Vibrio psychroerythus): dcd, dCTP deaminase (Q480H7; by sequence model)
- Coxiella burnetii (strain CbuG_Q212) (Coxiella burnetii (strain Q212)): dcd, dCTP deaminase (B6J3W2; by sequence model)
- Coxiella burnetii (strain CbuK_Q154) (Coxiella burnetii (strain Q154)): dcd, dCTP deaminase (B6J4W5; by sequence model)
- Coxiella burnetii (strain Dugway 5J108-111): dcd, dCTP deaminase (A9KDG3; by sequence model)
- Coxiella burnetii (strain RSA 331 / Henzerling II): dcd, dCTP deaminase (A9NA54; by sequence model)
- Coxiella burnetii (strain RSA 493 / Nine Mile phase I): dcd, dCTP deaminase (Q83B31; by sequence model)
- Cronobacter sakazakii (strain ATCC BAA-894) (Enterobacter sakazakii): dcd, dCTP deaminase (A7MHG9; by sequence model)
- Cupriavidus metallidurans (strain ATCC 43123 / DSM 2839 / NBRC 102507 / CH34) (Ralstonia metallidurans): dcd, dCTP deaminase (Q1LJP8; by sequence model)
- Cupriavidus necator (strain ATCC 17699 / DSM 428 / KCTC 22496 / NCIMB 10442 / H16 / Stanier 337) (Ralstonia eutropha): dcd, dCTP deaminase (Q0K7L4; by sequence model)
- Cupriavidus pinatubonensis (strain JMP 134 / LMG 1197) (Cupriavidus necator (strain JMP 134)): dcd, dCTP deaminase (Q474W3; by sequence model)
- Cupriavidus taiwanensis (strain DSM 17343 / BCRC 17206 / CCUG 44338 / CIP 107171 / LMG 19424 / R1) (Ralstonia taiwanensis (strain LMG 19424)): dcd, dCTP deaminase (B3R622; by sequence model)
- Danio rerio (Zebrafish) (Brachydanio rerio): cdadc1, dCTP deaminase (Q5U3U4; physiological direction left-to-right; by similarity)
- Dechloromonas aromatica (strain RCB): dcd, dCTP deaminase (Q47IJ7; by sequence model)
- Desulfurococcus amylolyticus (strain DSM 18924 / JCM 16383 / VKM B-2413 / 1221n) (Desulfurococcus kamchatkensis): dcd, dCTP deaminase (B8D5T1; by sequence model)
- Dichelobacter nodosus (strain VCS1703A): dcd, dCTP deaminase (A5EVM4; by sequence model)
- Ectopseudomonas mendocina (strain ymp) (Pseudomonas mendocina): dcd, dCTP deaminase (A4XS57; by sequence model)
- Edwardsiella ictaluri (strain 93-146): dcd, dCTP deaminase (C5BCP0; by sequence model)
- Ehrlichia canis (strain Jake): dcd, dCTP deaminase (Q3YRB6; by sequence model)
- Ehrlichia sennetsu (strain ATCC VR-367 / Miyayama) (Neorickettsia sennetsu): dcd, dCTP deaminase (Q2GCG8; by sequence model)
- Enterobacter sp. (strain 638): dcd, dCTP deaminase (A4WCB5; by sequence model)
- Erwinia tasmaniensis (strain DSM 17950 / CFBP 7177 / CIP 109463 / NCPPB 4357 / Et1/99): dcd, dCTP deaminase (B2VFR2; by sequence model)
- Erythrobacter litoralis (strain HTCC2594): dcd, dCTP deaminase (Q2N7F4; by sequence model)
- Escherichia coli (strain 55989 / EAEC): dcd, dCTP deaminase (B7L9T9; by sequence model)
- Escherichia coli (strain ATCC 8739 / DSM 1576 / NBRC 3972 / NCIMB 8545 / WDCM 00012 / Crooks): dcd, dCTP deaminase (B1IZ09; by sequence model)
- Escherichia coli (strain K12 / DH10B): dcd, dCTP deaminase (B1X701; by sequence model)
- Escherichia coli (strain K12 / MC4100 / BW2952): dcd, dCTP deaminase (C4ZSF3; by sequence model)
- Escherichia coli (strain SE11): dcd, dCTP deaminase (B6I8D6; by sequence model)
- Escherichia coli (strain SMS-3-5 / SECEC): dcd, dCTP deaminase (B1LNX6; by sequence model)
- Escherichia coli (strain UTI89 / UPEC): dcd, dCTP deaminase (Q1RA05; by sequence model)
- Escherichia coli O127:H6 (strain E2348/69 / EPEC): dcd, dCTP deaminase (B7UTA3; by sequence model)
- Escherichia coli O139:H28 (strain E24377A / ETEC): dcd, dCTP deaminase (A7ZNN9; by sequence model)
- Escherichia coli O157:H7: dcd, dCTP deaminase (P63902; by sequence model)
- Escherichia coli O157:H7 (strain EC4115 / EHEC): dcd, dCTP deaminase (B5YUC5; by sequence model)
- Escherichia coli O17:K52:H18 (strain UMN026 / ExPEC): dcd, dCTP deaminase (B7NCA1; by sequence model)
- Escherichia coli O1:K1 / APEC: dcd, dCTP deaminase (A1ACS1; by sequence model)
- Escherichia coli O45:K1 (strain S88 / ExPEC): dcd, dCTP deaminase (B7ME78; by sequence model)
- Escherichia coli O6:H1 (strain CFT073 / ATCC 700928 / UPEC): dcd, dCTP deaminase (P63901; by sequence model)
- Escherichia coli O6:K15:H31 (strain 536 / UPEC): dcd, dCTP deaminase (Q0TG25; by sequence model)
- Escherichia coli O7:K1 (strain IAI39 / ExPEC): dcd, dCTP deaminase (B7NQC0; by sequence model)
- Escherichia coli O8 (strain IAI1): dcd, dCTP deaminase (B7M449; by sequence model)
- Escherichia coli O81 (strain ED1a): dcd, dCTP deaminase (B7MWX9; by sequence model)
- Escherichia coli O9:H4 (strain HS): dcd, dCTP deaminase (A8A1T7; by sequence model)
- Escherichia fergusonii (strain ATCC 35469 / DSM 13698 / CCUG 18766 / IAM 14443 / JCM 21226 / LMG 7866 / NBRC 102419 / NCTC 12128 / CDC 0568-73): dcd, dCTP deaminase (B7LV29; by sequence model)
- Francisella philomiragia subsp. philomiragia (strain ATCC 25017 / CCUG 19701 / FSC 153 / O#319-036): dcd, dCTP deaminase (B0U0D4; by sequence model)
- Francisella tularensis subsp. holarctica (strain FTNF002-00 / FTA): dcd, dCTP deaminase (A7NCP9; by sequence model)
- Francisella tularensis subsp. holarctica (strain LVS): dcd, dCTP deaminase (Q2A311; by sequence model)
- Francisella tularensis subsp. holarctica (strain OSU18): dcd, dCTP deaminase (Q0BLI9; by sequence model)
- Francisella tularensis subsp. mediasiatica (strain FSC147): dcd, dCTP deaminase (B2SGM6; by sequence model)
- Francisella tularensis subsp. novicida (strain ATCC 15482 / CCUG 33449 / U112): dcd, dCTP deaminase (A0Q696; by sequence model)
- Francisella tularensis subsp. tularensis (strain FSC 198): dcd, dCTP deaminase (Q14HL3; by sequence model)
- Francisella tularensis subsp. tularensis (strain SCHU S4 / Schu 4): dcd, dCTP deaminase (Q5NG61; by sequence model)
- Francisella tularensis subsp. tularensis (strain WY96-3418): dcd, dCTP deaminase (A4IXU4; by sequence model)
- Gemmatimonas aurantiaca (strain DSM 14586 / JCM 11422 / NBRC 100505 / T-27): dcd, dCTP deaminase (C1A8Z5; by sequence model)
- Glaesserella parasuis serovar 5 (strain SH0165) (Haemophilus parasuis): dcd, dCTP deaminase (B8F4U0; by sequence model)
- Gluconobacter oxydans (strain 621H) (Gluconobacter suboxydans): dcd, dCTP deaminase (Q5FSM1; by sequence model)
- Granulibacter bethesdensis (strain ATCC BAA-1260 / CGDNIH1): dcd, dCTP deaminase (Q0BTB7; by sequence model)
- Haemophilus ducreyi (strain 35000HP / ATCC 700724): dcd, dCTP deaminase (Q7VL26; by sequence model)
- Haemophilus influenzae (strain 86-028NP): dcd, dCTP deaminase (Q4QP54; by sequence model)
- Haemophilus influenzae (strain ATCC 51907 / DSM 11121 / KW20 / Rd): dcd, dCTP deaminase (P44534; by sequence model)
- Haemophilus influenzae (strain PittEE): dcd, dCTP deaminase (A5UB16; by sequence model)
- Haemophilus influenzae (strain PittGG): dcd, dCTP deaminase (A5UFT9; by sequence model)
- Haloarcula marismortui (strain ATCC 43049 / DSM 3752 / JCM 8966 / VKM B-1809) (Halobacterium marismortui): dcd, dCTP deaminase (Q5V1D1; by sequence model)
- Haloquadratum walsbyi (strain DSM 16790 / HBSQ001): dcd, dCTP deaminase (Q18KN9; by sequence model)
- Halorhodospira halophila (strain DSM 244 / SL1) (Ectothiorhodospira halophila (strain DSM 244 / SL1)): dcd, dCTP deaminase (A1WUY3; by sequence model)
- Halorubrum lacusprofundi (strain ATCC 49239 / DSM 5036 / JCM 8891 / ACAM 34): dcd, dCTP deaminase (B9LSY2; by sequence model)
- Hamiltonella defensa subsp. Acyrthosiphon pisum (strain 5AT): dcd, dCTP deaminase (C4K8I1; by sequence model)
- Helicobacter acinonychis (strain Sheeba): dcd, dCTP deaminase (Q17YF5; by sequence model)
- Helicobacter hepaticus (strain ATCC 51449 / 3B1): dcd, dCTP deaminase (Q7VJQ0; by sequence model)
- Helicobacter pylori (strain ATCC 700392 / 26695) (Campylobacter pylori): dcd, dCTP deaminase (O25136; by sequence model)
- Helicobacter pylori (strain DSM 105292 / G27): dcd, dCTP deaminase (B5Z879; by sequence model)
- Helicobacter pylori (strain J99 / ATCC 700824) (Campylobacter pylori J99): dcd, dCTP deaminase (Q9ZKD0; by sequence model)
- Helicobacter pylori (strain P12): dcd, dCTP deaminase (B6JMS3; by sequence model)
- Helicobacter pylori (strain Shi470): dcd, dCTP deaminase (B2UUI8; by sequence model)
- Herminiimonas arsenicoxydans: dcd, dCTP deaminase (A4G422; by sequence model)
- Herpetosiphon aurantiacus (strain ATCC 23779 / DSM 785 / 114-95): dcd, dCTP deaminase (A9B2B7; by sequence model)
- Histophilus somni (strain 129Pt) (Haemophilus somnus): dcd, dCTP deaminase (Q0I2Y8; by sequence model)
- Histophilus somni (strain 2336) (Haemophilus somnus): dcd, dCTP deaminase (B0UT66; by sequence model)
- Hyperthermus butylicus (strain DSM 5456 / JCM 9403 / PLM1-5): dcd, dCTP deaminase (A2BLY5; by sequence model)
- Idiomarina loihiensis (strain ATCC BAA-735 / DSM 15497 / L2-TR): dcd, dCTP deaminase (Q5R0F4; by sequence model)
- Ignicoccus hospitalis (strain KIN4/I / DSM 18386 / JCM 14125): dcd, dCTP deaminase (A8A906; by sequence model)
- Janthinobacterium sp. (strain Marseille) (Minibacterium massiliensis): dcd, dCTP deaminase (A6SX77; by sequence model)
- Klebsiella pneumoniae subsp. pneumoniae (strain ATCC 700721 / MGH 78578): dcd, dCTP deaminase (A6TBG5; by sequence model)
